Pathway figure: Knockdown of ferritin heavy chain (FTH) inhibits the migration of prostate cancer through reducing S100A4, S100A2, and S100P expression
Paper: Knockdown of ferritin heavy chain (FTH) inhibits the migration of prostate cancer through reducing S100A4, S100A2, and S100P expression. Cuixiu Lu, et al. Transl Cancer Res. 2020 Sep;9(9):5418-5429. PMC8797967, F8
Text mining of the figure suggests these Homo sapiens genes: S100A2, ELL, S100A4, S100P

Caption: Schematic diagram of the FTH-mediated pathway. FTH knockdown induced a significant reduction in the level of S100A4, S100A2, and S100P, which participate in EMT. It is reasonable to speculate that the low expression of FTH in PC3 cells causes a decrease in the expression of the S100 protein family members, which are related to cell migration, accompanied by a decrease in tumor cell migration ability.
